EIF4E3
Organism: Homo sapiens
Identifier: Q8N5X7
Protein name: Eukaryotic translation initiation factor 4E type 3

Regulation collected from pathway and interaction resources:
E2F4 (Transcription factor E2F4) regulates transcription of EIF4E3 [HTRIdb; PMID 17531812]
FOXP3 (Forkhead box protein P3) regulates transcription of EIF4E3 [HTRIdb; PMID 20554955]

Intercellular roles and location: intracellular